Organism: Ralstonia solanacearum GMI1000
Source: RegPrecise 3
Regulator type: Transcription factor
Size: 6 genes in 1 operons
Method: comparative genomics reconstruction; positions are relative to the first gene's start codon

Regulated operons:
- cyoA2-cyoB2-cyoC2-cyoD2-cysI2-h16_A1638. Site: GTTGTATGGTC-(21)-CTTGTATGGGT-(37)-ATCCATACATC at -192 (score 14.8). Genes: cyoA2 (RSc1858): Cytochrome O ubiquinol oxidase subunit II (EC 1.10.3.-); cyoB2 (RSc1859): Cytochrome O ubiquinol oxidase subunit I (EC 1.10.3.-); cyoC2 (RSc1860): Cytochrome O ubiquinol oxidase subunit III (EC 1.10.3.-); cyoD2 (RSc1861): Cytochrome O ubiquinol oxidase subunit IV (EC 1.10.3.-); cysI2 (RSc1862): Sulfite reductase [NADPH] hemoprotein beta-component (EC 1.8.1.2); h16_A1638 (RS03423): Oxidoreductase probably involved in sulfite reduction.

Regulon: YrdX3 regulon
Regulator family: GntR/MocR
Regulator locus tag: RS03409
Regulog: YrdX3 - Ralstonia
